Automatic matches of the figure's words to Homo sapiens gene names (unchecked): EGFR, KRAS, HRAS, NRAS, MTG1, PIK3CG, ATP8A2, ZHX2, ARAF, BRAF, RAF1, PRKAA1, PRKAA2, PRKAB1, PRKAB2, PRKAG1, PRKAG2, PRKAG3, RRAGA, RRAGB, MAP2K7, MAP2K1, MAP2K2, AKT1, AKT2, AKT3, EPHB2, MAPK1, MAPK3, AKT1S1, STK11, RHEB, RHEBP1

Caption: The role of mTOR in BCAA signaling pathway. This figure elaborates on how mTOR participates in and influences the BCAA signaling pathway
Paper: Branched-chain amino acid and cancer: metabolism, immune microenvironment and therapeutic targets. Hao Xiong, et al. J Transl Med. 2025;23(NA). PMC12150538, F3
Pathway figure: MTOR in BCAA signaling pathway
